Curated chemical-gene interactions, Comparative Toxicogenomics Database
Organism: Rattus norvegicus

The compound results in decreased activity of protein:
- Cyp2b1 (PMID 10640292)

Interactions in context:
- [Oxygen co-treated with the compound] results in decreased activity of CYP2B1 protein (PMID 10640292)

Compound: N-benzyl-1-aminobenzotriazole (MeSH C067013)
